# PPP2R2D
Organism: Homo sapiens
Identifier: Q66LE6
Protein name: Serine/threonine-protein phosphatase 2A 55 kDa regulatory subunit B delta isoform

Regulation collected from pathway and interaction resources:
- ARPP19 (cAMP-regulated phosphoprotein 19) inhibits PPP2R2D [SIGNOR; PMID 21164014]
- ENSA (Alpha-endosulfine) inhibits PPP2R2D [SIGNOR; PMID 21164014]
- MDM2 (E3 ubiquitin-protein ligase Mdm2) inhibits PPP2R2D [SPIKE; PMID 21460856]
- AR (Androgen receptor) regulates transcription of PPP2R2D [HTRIdb; PMID 20610535]
- NF1 (Neurofibromin) regulates transcription of PPP2R2D [TRRUST; PMID 22539979]
- Transcription factors without a cited paper, each regulates transcription of PPP2R2D: E2F1 [JASPAR, PAZAR, RegNetwork, TRED, DoRothEA confidence A]

Intercellular roles and location: intracellular